Cinnamyl alcohol
KEGG compound C02394
Also called: 3-Phenyl-2-propen-1-ol; Styrylcarbinol

## Properties
* Formula: C9H10O
* Exact mass: 134.0732
* Mol weight: 134.17

## Reactions
* Cinnamaldehyde + NADPH + H+ <=> Cinnamyl alcohol + NADP+ (R03054, EC 1.1.1.195)
* Acetyl-CoA + Cinnamyl alcohol <=> CoA + Cinnamyl acetate (R10474, EC 2.3.1.224)

## Pathways
* Biosynthesis of plant secondary metabolites (map01060)
* Biosynthesis of secondary metabolites (map01110)

## Cross-references
* CAS: 104-54-1
* PubChem: 5428
* ChEBI: 17177 33227
* KNApSAcK: C00032375 C00042390
* J-GLOBAL: J106.769I J9.304A
